LINC00999 (Homo sapiens): relations recorded in Comparative Toxicogenomics Database

LINC00999 is affected by Lactic Acid [PMID 30851411]; N,N-diethyl-m-toluamide [PMID 28991164]; butanal [PMID 26079696]; dicrotophos [PMID 28302478]; fipronil [PMID 28991164]; pentanal [PMID 26079696].